Ortholog: caffeyl-CoA reductase-Etf complex subunit CarE
KEGG ortholog K22432
Symbol: carE
EC: 1.3.1.108

Functional classification:
- KEGG Orthology (KO) > Not Included in Pathway or Brite > Unclassified: metabolism > Enzymes with EC numbers
- Enzymes > 1. Oxidoreductases > 1.3  Acting on the CH-CH group of donors > 1.3.1  With NAD+ or NADP+ as acceptor > 1.3.1.108  caffeoyl-CoA reductase

Cross-references:
- COG: COG2025 COG1145

References:
- Bertsch J et al. An electron-bifurcating caffeyl-CoA reductase. J Biol Chem 288:11304-11 (2013) doi:10.1074/jbc.M112.444919
